Complex: c-Myc-Max-Arf complex
Organism: Mus musculus
Source: CORUM 5.0

Subunits:
- Cdkn2a
- Max
- Myc